dinoseb
Mus musculus, Comparative Toxicogenomics Database, MeSH C018527

Dinoseb results in increased expression of mRNA:
- Gclc, Gclm, Hmox1, Nqo1 (PMID 30547568)

Effects on cell and tissue processes:
- dinoseb results in increased negative regulation of cell population proliferation, in Hepatocytes, Cell Line, Tumor (PMID 30547568)
- dinoseb results in increased negative regulation of cellular metabolic process, in Neurons, Hybrid Cells, Mitochondria (PMID 28774849)
- dinoseb results in decreased plasma membrane organization, in Neurons, Hybrid Cells (PMID 28774849)
- dinoseb promotes the reaction [Potassium Chloride results in increased positive regulation of cytosolic calcium ion concentration], in Neurons, Hybrid Cells (PMID 28774849)
- dinoseb results in increased positive regulation of cytosolic calcium ion concentration, in Neurons, Hybrid Cells (PMID 28774849)
- dinoseb results in increased positive regulation of reactive oxygen species biosynthetic process, in Neurons, Hybrid Cells (PMID 28774849)
